# Uncharacterized outer membrane usher protein YhcD (yhcD, b3216, UniProt P45420)

Organism: Escherichia coli K-12 MG1655
General function: transmembrane transport
Specific function: Involved in the export and assembly of a fimbrial subunit across the outer membrane.

## Gene Ontology
Function: cell outer membrane; fimbrial usher porin activity; integral component of membrane; pilus assembly; transmembrane transport